Equation: malonyl-[ACP] + S-adenosyl-L-methionine = malonyl-[ACP] methyl ester + S-adenosyl-L-homocysteine
Left side:
- malonyl-[ACP]: GENERIC:9623; reactive part O-(S-malonylpantetheine-4'-phosphoryl)-L-serine residue (CHEBI:78449)
- S-adenosyl-L-methionine [S-adenosyl-L-methionine zwitterion]: CHEBI:59789; formula C15H23N6O5S, charge 1; SMILES C[S+](CC[C@H]([NH3+])C(=O)[O-])C[C@H]1O[C@@H](n2cnc3c(N)ncnc32)[C@H](O)[C@@H]1O
Right side:
- malonyl-[ACP] methyl ester: GENERIC:9954; reactive part malonyl-pantetheine-4-phosphorylserine methyl ester residue (CHEBI:78845)
- S-adenosyl-L-homocysteine [S-adenosyl-L-homocysteine zwitterion]: CHEBI:57856; formula C14H20N6O5S, charge 0; SMILES Nc1ncnc2c1ncn2[C@@H]1O[C@H](CSCC[C@H]([NH3+])C(=O)[O-])[C@@H](O)[C@H]1O
Reaction SMILES (left to right): *N[C@@H](COP(=O)([O-])OCC(C)(C)[C@@H](O)C(=O)NCCC(=O)NCCSC(=O)CC(=O)[O-])C(*)=O.C[S+](CC[C@H]([NH3+])C(=O)[O-])C[C@H]1O[C@@H](N2C=NC3=C2N=CN=C3N)[C@H](O)[C@@H]1O>>*N[C@@H](COP(=O)([O-])OCC(C)(C)[C@@H](O)C(=O)NCCC(=O)NCCSC(=O)CC(=O)OC)C(*)=O.NC1=NC=NC2=C1N=CN2[C@@H]1O[C@H](CSCC[C@H]([NH3+])C(=O)[O-])[C@@H](O)[C@H]1O
Status: approved, chemically balanced.

Enzymes curated in Swiss-Prot (58 proteins, 56 organisms):
- Escherichia coli (strain K12): bioC (P12999; experimental; PMID:20693992)
- Acetivibrio thermocellus (strain ATCC 27405 / DSM 1237 / JCM 9322 / NBRC 103400 / NCIMB 10682 / NRRL B-4536 / VPI 7372) (Clostridium thermocellum): bioC (A3DBD7; by sequence model)
- Acinetobacter baylyi (strain ATCC 33305 / BD413 / ADP1): bioC (Q6FDV0; by sequence model)
- Alcanivorax borkumensis (strain ATCC 700651 / DSM 11573 / NCIMB 13689 / SK2): bioC (Q0VMD3; by sequence model)
- Anoxybacillus flavithermus (strain DSM 21510 / WK1): bioC (B7GHW9; by sequence model)
- Bacillus anthracis: bioC (Q81MB2; by sequence model)
- Bacillus cereus (strain ATCC 14579 / DSM 31 / CCUG 7414 / JCM 2152 / NBRC 15305 / NCIMB 9373 / NCTC 2599 / NRRL B-3711): bioC (Q818X2; by sequence model)
- Bacillus cytotoxicus (strain DSM 22905 / CIP 110041 / 391-98 / NVH 391-98): bioC (A7GSD9; by sequence model)
- Bacteroides fragilis (strain 638R): bioC (E1WTS2)
- Bacteroides fragilis (strain YCH46): bioC (Q64VX6)
- Bacteroides helcogenes (strain ATCC 35417 / DSM 20613 / JCM 6297 / CCUG 15421 / P 36-108): bioC (E6SRF9; by sequence model)
- Bacteroides thetaiotaomicron (strain ATCC 29148 / DSM 2079 / JCM 5827 / CCUG 10774 / NCTC 10582 / VPI-5482 / E50): bioC (Q8A7S9; by sequence model)
- Bordetella avium (strain 197N): bioCD (Q2KXN6; by similarity)
- Brevibacillus brevis (strain 47 / JCM 6285 / NBRC 100599): bioC (C0Z787; by sequence model)
- Buchnera aphidicola subsp. Baizongia pistaciae (strain Bp): bioC (Q89AK7; by sequence model)
- Calditerrivibrio nitroreducens (strain DSM 19672 / NBRC 101217 / Yu37-1): bioC (E4TI44; by sequence model)
- Cellvibrio japonicus (strain Ueda107) (Pseudomonas fluorescens subsp. cellulosa): bioC (B3PI89)
- Chlorobium luteolum (strain DSM 273 / BCRC 81028 / 2530) (Pelodictyon luteolum): bioC (Q3B172; by sequence model)
- Chlorobium phaeovibrioides (strain DSM 265 / 1930) (Prosthecochloris vibrioformis (strain DSM 265)): bioC (A4SGV9; by sequence model)
- Coxiella burnetii (strain RSA 493 / Nine Mile phase I): bioC2 (Q83CU8; by sequence model); bioC1 (Q83E64; by sequence model)
- Dechloromonas aromatica (strain RCB): bioC (Q47C02; by sequence model)
- Enterobacter lignolyticus (strain SCF1): bioC (E3G327; by sequence model)
- Erwinia billingiae (strain Eb661): bioC (D8MPW4; by sequence model)
- Erwinia pyrifoliae (strain DSM 12163 / CIP 106111 / Ep16/96): bioC (D2T333; by sequence model)
- Gallionella capsiferriformans (strain ES-2) (Gallionella ferruginea capsiferriformans (strain ES-2)): bioC (D9SJ16; by sequence model)
- Geobacter sulfurreducens (strain ATCC 51573 / DSM 12127 / PCA): bioC (Q749W5; by sequence model)
- Haemophilus ducreyi (strain 35000HP / ATCC 700724): bioC (Q7VL11; by sequence model)
- Haemophilus influenzae (strain ATCC 51907 / DSM 11121 / KW20 / Rd): bioC (P45249; by sequence model)
- Hahella chejuensis (strain KCTC 2396): bioC (Q2SBD7; by sequence model)
- Halalkalibacterium halodurans (strain ATCC BAA-125 / DSM 18197 / FERM 7344 / JCM 9153 / C-125) (Bacillus halodurans): bioC (Q9K623; by sequence model)
- Halorhodospira halophila (strain DSM 244 / SL1) (Ectothiorhodospira halophila (strain DSM 244 / SL1)): bioC (A1WVM4; by sequence model)
- Hamiltonella defensa subsp. Acyrthosiphon pisum (strain 5AT): bioC (C4K5L7; by sequence model)
- Herminiimonas arsenicoxydans: bioC (A4G5P1; by sequence model)
- Ilyobacter polytropus (strain ATCC 51220 / DSM 2926 / LMG 16218 / CuHBu1): bioC1 (E3H9W1; by sequence model); bioC2 (E3HCT1; by sequence model)
- Laribacter hongkongensis (strain HLHK9): bioC (C1D5S5; by sequence model)
- Legionella pneumophila subsp. pneumophila (strain Philadelphia 1 / ATCC 33152 / DSM 7513): bioC (Q5ZT34; by sequence model)
- Magnetococcus marinus (strain ATCC BAA-1437 / JCM 17883 / MC-1): bioC (A0L3L9; by sequence model)
- Marinomonas sp. (strain MWYL1): bioC (A6W0X8; by sequence model)
- Methylococcus capsulatus (strain ATCC 33009 / NCIMB 11132 / Bath): bioC (Q609U9; by sequence model)
- Methylovorus sp. (strain MP688): bioC (E4QJB8; by sequence model)
- Neorickettsia risticii (strain Illinois): bioC (C6V598; by sequence model)
- Nitrosospira multiformis (strain ATCC 25196 / NCIMB 11849 / C 71): bioC (Q2Y9Y6; by sequence model)
- Paenibacillus sp. (strain JDR-2): bioC (C6CWS7; by sequence model)
- Pectobacterium atrosepticum (strain SCRI 1043 / ATCC BAA-672) (Erwinia carotovora subsp. atroseptica): bioC (Q6D3C1; by sequence model)
- Porphyromonas gingivalis (strain ATCC BAA-308 / W83): bioC (Q7MUB2; by sequence model)
- Priestia megaterium (strain DSM 319 / IMG 1521) (Bacillus megaterium): bioC (D5DIV9; by sequence model)
- Prosthecochloris aestuarii (strain DSM 271 / SK 413): bioC (B4S687; by sequence model)
- Pseudescherichia vulneris (Escherichia vulneris): bioC (O06898; by sequence model)
- Pseudomonas paraeruginosa (strain DSM 24068 / PA7) (Pseudomonas aeruginosa (strain PA7)): bioC (A6UYW3; by sequence model)
- Saccharophagus degradans (strain 2-40 / ATCC 43961 / DSM 17024): bioC (Q21FY5)
- Salmonella typhimurium (strain LT2 / SGSC1412 / ATCC 700720): bioC (Q8ZQQ6; by sequence model)
- Serratia marcescens: bioC (P36571; by sequence model)
- Shewanella oneidensis (strain ATCC 700550 / JCM 31522 / CIP 106686 / LMG 19005 / NCIMB 14063 / MR-1): bioC (Q8EDK8; by sequence model)
- Teredinibacter turnerae (strain ATCC 39867 / T7901): bioC (C5BMZ8)
- Xylella fastidiosa (strain M23): bioC (B2IAI0; by sequence model)
- Yersinia pestis: bioC (Q7CH67; by sequence model)

Literature: PMID:22965231, PMID:20693992

Enzyme classification: EC 2.1.1.197, malonyl-[acyl-carrier protein] O-methyltransferase
Gene Ontology function: GO:0102130 malonyl-CoA methyltransferase activity
Cross-references: EcoCyc RXN-11475; MetaCyc RXN-11475; KEGG R09543
Rhea entry RHEA:17105.
